Organism: Bacillus anthracis (strain A0248)

Member: Bifunctional protein GlmU, gene glmU (BAA_0059), UniProt C3P9J5, EC 2.7.7.23, 2.3.1.157
  alpha-D-glucosamine 1-phosphate + acetyl-CoA = N-acetyl-alpha-D-glucosamine 1-phosphate + CoA + H(+) [RHEA:13725]
  N-acetyl-alpha-D-glucosamine 1-phosphate + UTP + H(+) = UDP-N-acetyl-alpha-D-glucosamine + diphosphate [RHEA:13509]
  Cofactors: Mg(2+)
  Location: Cytoplasm
  Function: Catalyzes the last two sequential reactions in the de novo biosynthetic pathway for UDP-N-acetylglucosamine (UDP-GlcNAc). The C-terminal domain catalyzes the transfer of acetyl group from acetyl coenzyme A to glucosamine-1-phosphate (GlcN-1-P) to produce N-acetylglucosamine-1-phosphate (GlcNAc-1-P), which is converted into UDP-GlcNAc by the transfer of uridine 5-monophosphate (from uridine 5-triphosphate), a reaction catalyzed by the N-terminal domain.
  Evidence for the pathway: by sequence model

Pathway: LPS lipid A biosynthesis (bacterial outer membrane biogenesis) in Bacillus anthracis (strain A0248).
